MNXR206116: reaction in the MetaNetX namespace

Reaction: UDP-N-acetyl-alpha-D-galactosamine (MNXM1100890) + globoside (MNXM1560614) = UDP (MNXM1102128) + penicillin G (MNXM1812)
Not balanced or not checked.
Compounds:
- UDP-N-acetyl-alpha-D-galactosamine (MNXM1100890; chebi:67138), C17H25N3O17P2, charge -2, SMILES CC(=O)N[C@H]1[C@@H](OP(=O)([O-])OP(=O)([O-])OC[C@H]2O[C@@H](N3C=CC(=O)NC3=O)[C@H](O)[C@@H]2O)O[C@H](CO)[C@H](O)[C@@H]1O
- globoside (MNXM1560614; vmhM:gbside_hs), C56H102N2O23, charge 0, SMILES CCCCCCCCCCCCC/C=C\[C@@H](O)[C@H](CO[C@@H]1O[C@H](CO)[C@@H](O[C@@H]2O[C@H](CO)[C@H](O[C@H]3O[C@H](CO)[C@H](O)[C@H](O[C@@H]4O[C@H](CO)[C@H](O)[C@H](O)[C@H]4N=C(C)O)[C@H]3O)[C@H](O)[C@H]2O)[C@H](O)C1O)N=C(O)CCCCCCCCCCC
- UDP (MNXM1102128; chebi:58223), C9H11N2O12P2, charge -3, SMILES O=C1C=CN([C@@H]2O[C@H](COP(=O)([O-])OP(=O)([O-])[O-])[C@@H](O)[C@H]2O)C(=O)N1
- penicillin G (MNXM1812; chebi:51354), C16H17N2O4S, charge -1, SMILES CC1(C)S[C@@H]2[C@H](NC(=O)CC3=CC=CC=C3)C(=O)N2[C@H]1C(=O)[O-]

The same reaction in each source database:
- VMH NAGAlby: h + beta GalNAc globoside + UDP => globoside + UDP-N-acetyl-D-galactosamine(2-)
